Pathway: heme O biosynthesis
Organism: Escherichia coli O6:H1 (strain CFT073 / ATCC 700928 / UPEC)

Class: Porphyrin-containing compound metabolism

Sub-pathway: heme O from protoheme
Step 1 of 1: Protoheme IX farnesyltransferase, gene cyoE (c0539), UniProt P0AEA6, EC 2.5.1.141
  heme b + (2E,6E)-farnesyl diphosphate + H2O = Fe(II)-heme o + diphosphate [RHEA:28070]
  Location: Cell inner membrane; Multi-pass membrane protein
  Function: Converts heme B (protoheme IX) to heme O by substitution of the vinyl group on carbon 2 of heme B porphyrin ring with a hydroxyethyl farnesyl side group.
  Evidence for the pathway: by sequence model
